Pathway figure: This figure illustrates the integration of NO and GSNOR signaling into plant immunity
Paper: The Central Role of GSNOR: Decoding Nitric Oxide Signaling for Crop Stress Tolerance. Ashim Kumar Das, et al. Int J Mol Sci. 2025 Dec;26(23). PMC12692127, F4
Automatic matches of the figure's words to Homo sapiens gene names (unchecked): BAK1, QSOX1, CA1, NPR1, CAT

Caption: This figure illustrates the integration of NO and GSNOR signaling into plant immunity. Recognition of pathogen-associated molecular patterns (PAMPs) by receptor-like kinases such as FLS2 and BAK1 activates the cytoplasmic kinase BIK1, triggering Ca2+ influx, MAPK cascades, and NADPH oxidase (RBOHD)-dependent ROS bursts. Nitric oxide (NO) interacts with ROS to regulate hypersensitive response (HR) and programmed cell death (PCD), and reacts with glutathione (GSH) to form S-nitrosoglutathione (GSNO), a mobile reservoir of NO bioactivity and the main donor of S-nitrosylation (SNO). GSNO levels are tightly controlled by S-nitrosoglutathione reductase (GSNOR), while regulators such as QSOX1 and PcRD18 modulate its activity. Protein S-nitrosylation modifies immune regulators, including SRG1, SABP3, and NPR1, thereby controlling their stability, activity, and redox-dependent transitions. NPR1, in particular, undergoes S-nitrosylation to regulate its oligomer–monomer transition and SA-dependent transcriptional activity (Figure 4; Table 1 and Table 4). Denitrosylation is mediated by thioredoxin h5 (Trx5), linking NO/SNO homeostasis to SA signaling. Pathogen effectors can suppress immunity by targeting GSNOR, whereas R proteins and the EDS1–PAD4 complex activate effector-triggered immunity (ETI). Through the GSNO/GSNOR balance, NO signaling intersects with salicylic acid (SA), jasmonic acid (JA), and ethylene (ET) pathways, coordinating defense gene expression, HR/PCD, and systemic acquired resistance (SAR). Black solid arrows indicate direct activation where blunt shows inhibition
